Yeats2 (MGI:MGI:2447762)
Organism: Mus musculus
Type: Gene Ontology causal activity model

Other statements:
- Yeats2 (located in mitotic spindle) [PMID 20562830]
- Yeats2 (located in nucleus) [PMID 20562830]
- Yeats2 (part of ATAC complex) [PMID 20508642]